Caption: Proposed Framework of EBV-Driven NPC Progression Upon EBV exposure, latent infection is established in epithelial cells, promoting malignant transformation. Sporadic lytic reactivation enhances viral spread and may contribute to additional oncogenic events. A central mechanism identified in our study is the manipulation of the ubiquitin–proteasome system (UPS), which drives remodeling of the tumor microenvironment. High UPS activity is associated with immune evasion, characterized by downregulation of antigen presentation and increased inhibitory signaling (e.g., MIF, CD44), along with altered laminin signaling. In contrast, low UPS activity is linked to increased tumor proliferation, supported by activation of growth-promoting pathways such as FGF and Wnt
Paper: The ubiquitin–proteasome system is an important driver of EBV-associated nasopharyngeal carcinoma progression: a meta-analysis of transcriptomic data. Hana Ratnawati, et al. Sci Rep. 2026;16(NA). PMC12987939, F7
Pathway figure: Proposed Framework of EBV-Driven NPC Progression Upon EBV exposure, latent infection is established in epithelial cells, promoting malignant transformation
